L-rhamnose degradation I

Source: MetaCyc pathway diagram

Identifier: RHAMCAT-PWY

Processes:
1. α-L-rhamnopyranose => β-L-rhamnopyranose
   catalysed by: RhaM; RhaU
2. β-L-rhamnopyranose <=> keto-L-rhamnulose
   catalysed by: RhaA (needs or is activated by Mn2+) (inhibited by L-rhamnitol, p-chloromercuribenzoate, EDTA)
3. keto-L-rhamnulose => L-rhamnulofuranose
4. ATP + L-rhamnulofuranose => L-rhamnulose 1-phosphate + H+ + ADP
   catalysed by: RhaK; RhaB
5. L-rhamnulose 1-phosphate <=> DHAP + (S)-lactaldehyde
   catalysed by: RhaD (needs or is activated by K+, Zn2+) (inhibited by Li+, EDTA, p-mercuribenzoate, 2,2'-dipyridyl, Hg2+, o-phenanthroline, 8-hydroxyquinoline-5-sulfonic acid, L-rhamnitol 1-phosphate); YulA; Caur_2283
